MNXR148800: UDPgalactose:glycoprotein-alpha-L-fucosyl-(1,2)-D-galactose

Reaction: UDP + an alpha-D-galactosyl-(1->3)-[alpha-L-fucosyl-(1->2)]-beta-D-galactosyl derivative = UDP-alpha-D-galactose + an alpha-L-fucosyl-(1->2)-beta-D-galactosyl derivative
Not balanced or not checked.
EC numbers: 2.4.1.37 (fucosylgalactoside 3-alpha-galactosyltransferase)

The same reaction in each source database:
- KEGG R04548 (UDPgalactose:glycoprotein-alpha-L-fucosyl-(1,2)-D-galactose): UDP-alpha-D-galactose + alpha-L-Fucosyl-1,2-beta-D-galactoside <=> UDP + alpha-D-Galactosyl-(1,3)-[alpha-L-fucosyl-(1,2)]-D-galactoside
- Rhea 14349: an alpha-L-fucosyl-(1->2)-beta-D-galactosyl derivative + UDP-alpha-D-galactose = an alpha-D-galactosyl-(1->3)-[alpha-L-fucosyl-(1->2)]-beta-D-galactosyl derivative + UDP + H(+)
